RPUSD1: innate immunity interactions
Curated in InnateDB. Organism: Homo sapiens.

FOXJ1 interacts with RPUSD1 (physical association). two hybrid, PMID 21988832